One subsystem of Casini2022 - Methanothermobacter marburgensis Marburg (BioModels MODEL2211290003), a genome-scale metabolic model of Methanothermobacter marburgensis str. Marburg: 7 reactions and 5 genes.

1. Mat: Methionine adenosyltransferase, S-adenosylmethionine (SAM) synthase, EC 2.5.1.6
   ATP + H2O + L-Methionine -> S-Adenosyl-L-methionine, SAM + Phosphate + Diphosphate + Intracellular proton, H+_c  (cytosol)
   Genes: ISG34_08700

2. DadD: 5'deoxyadenosine deaminase, SIH formation, EC 3.5.4.28
   S-Adenosyl-L-homocysteine, SAH + H2O + Intracellular proton, H+_c <-> S-inosyl-L-Homocysteine + Ammonia  (cytosol)
   Genes: ISG34_00445

3. SIHH: S-inosyl-L-homocysteine hydrolase
   H2O + S-inosyl-L-Homocysteine <-> L-Homocysteine + Inosine, hypoxanthine-ribose  (cytosol)
   Genes: ISG34_01100

4. AhcY: Adenosylhomocysteinase, EC 3.3.1.1
   S-Adenosyl-L-homocysteine, SAH + H2O <-> Adenosine + L-Homocysteine  (cytosol)
   Genes: ISG34_01100

5. DadD: S-methyl-5'-thioadenosine amidohydrolase, EC 3.5.4.31
   5-Methylthioadenosine, methylthioadenosine, MTA + H2O + Intracellular proton, H+_c -> S-methyl-5'-thioinosine, MTI + Ammonia  (cytosol)
   Genes: ISG34_00445

6. MTIP: MTI phosphorylase, EC 2.4.2.44
   S-methyl-5'-thioinosine, MTI + Phosphate <-> Hypoxanthine + 5-Methylthio-5-deoxy-D-ribose 1-phosphate, MTR 1P, 1-phosphomethylthioribose, 1-PMTR  (cytosol)
   Genes: ISG34_00900

7. MtnA: 5-methylthioribose-1-phosphate isomerase, EC 5.3.1.23
   5-Methylthio-5-deoxy-D-ribose 1-phosphate, MTR 1P, 1-phosphomethylthioribose, 1-PMTR <-> 5-methylthio-5-deoxy-D-ribulose 1-phosphate, 1-phosphomethylthioribulose, methylthioribulose 1-phosphate, MTRu-1-P, 1PMT-ribulose  (cytosol)
   Genes: ISG34_02195

Genes: ISG34_08700, ISG34_01100, ISG34_00445, ISG34_00900, ISG34_02195

Subsystem: Methionine Salvage Pathway, Amino Acids (Methionine, Homocysteine)